Pathway: CTP biosynthesis via de novo pathway
Organism: Treponema pallidum subsp. pallidum (strain SS14)

Class: Pyrimidine metabolism

Sub-pathway: CTP from UDP
Step 2 of 2: CTP synthase, gene pyrG (TPASS_0305), UniProt B2S2Q3, EC 6.3.4.2
  UTP + L-glutamine + ATP + H2O = CTP + L-glutamate + ADP + phosphate + 2 H(+) [RHEA:26426]
  L-glutamine + H2O = L-glutamate + NH4(+) [RHEA:15889]
  UTP + NH4(+) + ATP = CTP + ADP + phosphate + 2 H(+) [RHEA:16597]
  Regulation: Allosterically activated by GTP, when glutamine is the substrate; GTP has no effect on the reaction when ammonia is the substrate. The allosteric effector GTP functions by stabilizing the protein conformation that binds the tetrahedral intermediate(s) formed during glutamine hydrolysis. Inhibited by the product CTP, via allosteric rather than competitive inhibition.
  Function: Catalyzes the ATP-dependent amination of UTP to CTP with either L-glutamine or ammonia as the source of nitrogen. Regulates intracellular CTP levels through interactions with the four ribonucleotide triphosphates.
  Evidence for the pathway: by sequence model
